# Ubiquitin E3 ligase (FBXW7, CUL1, SKP1A, RBX1)

Organism: Homo sapiens
Source: CORUM
Purification: coimmunoprecipitation
Reference: PMID 11585921

Ubiquitin E3 ligases covalently attach ubiquitin to a lysine residue on a target protein. Polyubiquitination marks proteins for degradation by the proteasome. FBXW7 is an inhibitor of notch signaling that targets notch for ubiquitin-mediated protein degradation.

Subunits (4):
- CUL1 (cullin 1): Cullin-1
- FBXW7 (F-box and WD repeat domain containing 7): F-box/WD repeat-containing protein 7
- RBX1 (ring-box 1): E3 ubiquitin-protein ligase RBX1
- SKP1 (S-phase kinase associated protein 1): S-phase kinase-associated protein 1

Functions: ubiquitin-dependent protein catabolic process; Notch signaling pathway; protein ubiquitination; signaling; proteasome-mediated ubiquitin-dependent protein catabolic process
